H2BC9: pathway-derived functional interactions
Reactome functional interaction network. Organism: Homo sapiens.

H2BC9 is acted on by [catalysis] ATF2.
H2BC9 is functionally linked, without direction, to [same complex, shared input] CDC73, CTR9, LEO1, PAF1, RNF20, RNF40, RPS27A, RTF1, SKIC8, UBA52, UBB, UBC, UBE2A, UBE2B, WAC.